Curated chemical-gene interactions, Comparative Toxicogenomics Database
Organism: Homo sapiens

Interactions in context:
- CYP11B1 protein results in increased chemical synthesis of the compound analog (PMID 22885098)
- CYP11B1 protein results in increased metabolism of the compound (PMID 22885098)
- CYP11B2 protein results in increased chemical synthesis of the compound analog (PMID 22885098)
- CYP11B2 protein results in increased metabolism of the compound (PMID 22885098)

Compound: Methandrostenolone (MeSH D008696)
